One subsystem of Human-GEM, a genome-scale metabolic model of Homo sapiens: 38 reactions and 27 genes.

1. UDP-glucose:NAD+ 6-oxidoreductase, EC 1.1.1.22
   H2O + 2 NAD+ + UDP-glucose → 3 H+ + 2 NADH + UDP-glucuronate  (cytosol)
   Genes: UGDH
   Evidence: PMID 9737970, 9850599

2. alpha,alpha-trehalose glucohydrolase, EC 3.2.1.28
   H2O + trehalose → 2 glucose  (extracellular)
   Genes: TREH
   Evidence: PMID 5125320, 8222277, 8773341, 9427547

3. glycogen(starch) synthase (UDP-glucose), EC 2.4.1.11
   UDP-glucose → H+ + UDP + glycogen  (cytosol)
   Genes: GYS1 or GYS2 or PPP1R3C or PPP1R3B

4. alpha-amylase (maltodecaose to fructose), EC 3.2.1.1
   H2O + maltodecaose → fructose + maltononaose  (cytosol)
   Genes: LYZL1 or AMY2B or AMY2A

5. alpha-amylase (maltononaose to fructose), EC 3.2.1.1
   2 H2O + maltononaose → 2 fructose + maltoheptaose  (cytosol)
   Genes: LYZL1 or AMY1B or AMY1C or AMY1A or AMY2B or AMY2A

6. alpha-amylase (maltoheptaose to fructose), EC 3.2.1.1
   H2O + maltoheptaose → fructose + maltohexaose  (cytosol)
   Genes: LYZL1 or AMY2B or AMY2A

7. alpha-amylase (maltohexaose to fructose), EC 3.2.1.1
   H2O + maltohexaose → fructose + maltopentaose  (cytosol)
   Genes: LYZL1 or AMY2B or AMY2A

8. alpha-amylase (maltopentaose to fructose), EC 3.2.1.1
   H2O + maltopentaose → fructose + maltotetraose  (cytosol)
   Genes: LYZL1 or AMY2B or AMY2A

9. alpha-amylase (maltotetraose to fructose), EC 3.2.1.1
   H2O + maltotetraose → fructose + maltotriose  (cytosol)
   Genes: LYZL1 or AMY2B or AMY2A

10. alpha-glucosidase (maltotriose), EC 3.2.1.20
   H2O + maltotriose → glucose + maltose  (cytosol)
   Genes: GANC or MGAM

11. alpha-amylase (maltose), EC 3.2.1.1
   H2O + maltose → 2 fructose  (cytosol)
   Genes: LYZL1 or AMY2B or AMY2A

12. maltose glucohydrolase, EC 3.2.1.20
   H2O + maltose → 2 glucose  (cytosol)
   Genes: GANC or MGAM

13. alpha-amylase (maltotriose to fructose), EC 3.2.1.1
   H2O + maltotriose → fructose + maltose  (cytosol)
   Genes: LYZL1 or AMY2B or AMY2A

14. alpha-amylase (maltodecaose to glucose), EC 3.2.1.1
   H2O + maltodecaose → glucose + maltononaose  (extracellular)
   Genes: LYZL1 or AMY1B or AMY1C or AMY1A or AMY2B or AMY2A

15. alpha-amylase (maltononaose to glucose), EC 3.2.1.1
   2 H2O + maltononaose → 2 glucose + maltoheptaose  (extracellular)
   Genes: LYZL1 or AMY1B or AMY1C or AMY1A or AMY2B or AMY2A

16. alpha-amylase (maltoheptaose to glucose), EC 3.2.1.1
   H2O + maltoheptaose → glucose + maltohexaose  (extracellular)
   Genes: LYZL1 or AMY1B or AMY1C or AMY1A or AMY2B or AMY2A

17. alpha-amylase (maltohexaose to glucose), EC 3.2.1.1
   H2O + maltohexaose → glucose + maltopentaose  (extracellular)
   Genes: LYZL1 or AMY1B or AMY1C or AMY1A or AMY2B or AMY2A

18. alpha-amylase (maltopentaose to glucose), EC 3.2.1.1
   H2O + maltopentaose → glucose + maltotetraose  (extracellular)
   Genes: LYZL1 or AMY1B or AMY1C or AMY1A or AMY2B or AMY2A

19. alpha-amylase (maltotetraose to glucose), EC 3.2.1.1
   H2O + maltotetraose → glucose + maltotriose  (extracellular)
   Genes: LYZL1 or AMY1B or AMY1C or AMY1A or AMY2B or AMY2A

20. alpha-amylase (maltotriose to glucose), EC 3.2.1.1
   H2O + maltotriose → glucose + maltose  (extracellular)
   Genes: LYZL1 or AMY1B or AMY1C or AMY1A or AMY2B or AMY2A

21. maltose glucohydrolase, EC 3.2.1.20
   H2O + maltose → 2 glucose  (extracellular)
   Genes: GAA or GANC or MGAM
   Evidence: PMID 1885588, 2141837, 3128290, 6362728, 7358666

22. alpha glucosidase (maltotriose), EC 3.2.1.20
   H2O + maltotriose → glucose + maltose  (lysosome)
   Genes: GAA

23. maltose glucohydrolase, EC 3.2.1.20
   H2O + maltose → 2 glucose  (lysosome)
   Genes: GAA

24. 1,4-alpha-D-Glucan glucohydrolase, EC 3.2.1.3
   8 H2O + starch structure 1 → 8 glucose + starch structure 2  (extracellular)
   Genes: MGAM

25. sucrase-isomaltase (starch structure 2), EC 3.2.1.10
   H2O + starch structure 2 → glucose + maltose  (extracellular)
   Genes: SI

26. Alpha-Amylase, Extracellular (Glygn2 -> Glygn4), EC 3.2.1.1
   glycogenin G4G7 + 8 H2O → 8 glucose + Glycogen, Structure 4 (Glycogenin-1,6-{2[1,4-Glc], [1,4-Glc]})  (extracellular)
   Genes: AMY1B or AMY1C or AMY1A or AMY2B or AMY2A

27. Oligo-1, 6-Glucosidase (Glygn4 -> Glygn5), Extracellular, EC 3.2.1.10
   H2O + Glycogen, Structure 4 (Glycogenin-1,6-{2[1,4-Glc], [1,4-Glc]}) → glucose + Glycogen, Structure 5 (Glycogenin-2[1,4-Glc])  (extracellular)
   Genes: SI

28. Alpha, Alpha-Trehalase, EC 3.2.1.28
   H2O + trehalose → 2 glucose  (cytosol)
   Genes: TREH or PGGHG

29. UDPglucose Pyrophosphohydrolase, EC 3.6.1.45
   H2O + UDP-glucose → glucose-1-phosphate + 2 H+ + UMP  (extracellular)
   Genes: ENPP3 or ENPP1
   Evidence: PMID 11579996, 11946484, 12429023, 12846830, 1315502, 2822037, 2848456, 3001038, 4403504, 7532398, 7860751, 8001561

30. UDP-alpha-D-glucose:glycogenin alpha-D-glucosyltransferase, EC 2.4.1.186
   glycogenin + 8 UDP-glucose → glycogenin G8 + 8 H+ + 8 UDP  (cytosol)
   Genes: GYG2 or GYG1
   Evidence: PMID 12133002, 4475632, 5810070

31. glycogen(starch) synthase (glycogenin G8), EC 2.4.1.11
   glycogenin G8 + 3 UDP-glucose → glycogenin G11 + 3 H+ + 3 UDP  (cytosol)
   Genes: GYG2 or GYS1 or GYS2 or GYG1
   Evidence: PMID 12133002, 4475632, 5810070

32. 1,4-alpha-glucan branching enzyme (glycogenin G11), EC 2.4.1.18
   glycogenin G11 → glycogenin G4G7  (cytosol)
   Genes: GBE1
   Evidence: PMID 12133002, 4475632, 5810070

33. glycogen phosphorylase (glycogenin G4G7), EC 2.4.1.1
   glycogenin G4G7 + 3 Pi → 3 glucose-1-phosphate + glycogenin G4G4  (cytosol)
   Genes: PYGM or PYGL or PYGB
   Evidence: PMID 12133002, 4475632, 5810070

34. 3-phospho-D-glyceroyl-phosphate:alpha-D-glucose-1-phosphate 6-phosphotransferase, EC 2.7.1.106
   1,3-bisphospho-D-glycerate + glucose-1-phosphate → 3-phospho-D-glycerate + glucose-1,6-bisphosphate + H+  (cytosol)
   Genes: PGM2L1

35. amylo-alpha-1, 6-glucosidase, 4-alpha-glucanotransferase (glycogenin G4G4), EC 2.4.1.25
   glycogenin G4G4 → glycogenin G7G1  (cytosol)
   Genes: AGL
   Evidence: PMID 12133002, 4475632, 5810070

36. amylo-alpha-1, 6-glucosidase, 4-alpha-glucanotransferase (glycogenin G7G1), EC 3.2.1.33
   glycogenin G7G1 + H2O → glucose + glycogenin G7  (cytosol)
   Genes: AGL
   Evidence: PMID 12133002, 4475632, 5810070

37. glycogen phosphorylase (glycogenin G7), EC 2.4.1.1
   glycogenin G7 + 7 Pi → 7 glucose-1-phosphate + glycogenin  (cytosol)
   Genes: PYGM or PYGL or PYGB
   Evidence: PMID 12133002, 4475632, 5810070

38. Glycogen Debranching Enzyme, EC 3.2.1.33
   glycogenin G4G4 + H2O → glucose + glycogenin G7  (cytosol)
   Genes: AGL
   Evidence: PMID 1374391

Subsystem: Starch and sucrose metabolism